A3AR agonists modulate key components of the GABAergic signaling pathway
Engagement of the GABA to KCC2 Signaling Pathway Contributes to the Analgesic Effects of A3AR Agonists in Neuropathic Pain. Amanda Ford, et al. J Neurosci. 2015 Apr 15;35(15):6057-6067. PMC4397603, F8

A3AR agonists modulate key components of the GABAergic signaling pathway. The development of neuropathic pain was associated with dysfunction of GAD65 and GAT-1, both of which can result in less GABA availability within the synapse. Additionally, there was a reduction in the expression and activity of KCC2, which can lead to a buildup of intracellular Cl− and the blockade of GABAAR-mediated Cl− influx, resulting in hyperexcitability of the postsynaptic cell. Administration of an A3AR agonist reversed these nerve injury-induced changes, restoring GAD65 and KCC2 activity while inactivating GAT-1. Therefore, A3AR agonists may reverse neuropathic pain by enhancing GABA bioavailability within the synaptic cleft while also enhancing its efficacy by potentiating KCC2 activity.

Candidate Homo sapiens genes, from OCR of the figure and alias matching: GAD2, GABRB2, GABRG3, GABRG2, GABRB3, GABRA4, SLC6A1, SLC12A5, GABRG1, GABRD, GABRA5, GABRA6, GABRA2, GABRA3, GABRR3, GABRA1, GABRE, GABRR2, GABRB1, GABRP, GABRR1, GABRQ
